MNXR101305: reaction in the MetaNetX namespace

Reaction: UDP + Fn4m2masn = UDP-N-acetyl-alpha-D-glucosamine + Fn3m2masn
Not balanced or not checked.

The same reaction in each source database:
- BiGG M16N6T1g: H+ + UDP C9H11N2O12P2 + Fn4m2masn[g] = UDP-N-acetyl-D-glucosamine + Fn3m2masn[g]
